# Gpihbp1, GPI-anchored HDL-binding protein 1 (Mus musculus)

Lipid-related gene in the LIPID MAPS Proteome Database (LMP000769). Gene ID 68453. UniProt Q9D1N2.

Synonyms: 1110002J19Rik; GPI-HBP1
Map Location: 15 15 E1
Disruption Phenotype: Mice manifest chylomicronemia, exhibiting a marked accumulation of chylomicrons in the plasma resulting in a milky plasma and plasma triglyceride levels as high as 5000 mg/dl. In Gpihbp1-deficient mice, LPL is mislocalized to the interstitial spaces surrounding myocytes and adipocytes.
Function: Plays a key role in the lipolytic processing of chylomicrons. Required for the transport of lipoprotein lipase LPL into the capillary lumen and across endothelial cells. {ECO:0000269 PubMed:17403372, ECO:0000269 PubMed:17620854, ECO:0000269 PubMed:20620994}.
Ptm: Glycosylation of Asn-76 is critical for cell surface localization and the binding of chylomicrons and lipoprotein lipase.
Similarity: Contains 1 UPAR/Ly6 domain.
Subcellular Location: Apical cell membrane; Lipid-anchor, GPI- anchor. Basolateral cell membrane; Lipid-anchor, GPI-anchor. Cell membrane; Peripheral membrane protein; Extracellular side.
Subunit: Binds with high affinity to high-density lipoprotein (HDL). Binds to lipoprotein lipase (LPL), chylomicrons and APOA5. {ECO:0000250 UniProtKB:Q8IV16, ECO:0000269 PubMed:12496272, ECO:0000269 PubMed:17403372}.
Tissue Specificity: Highly expressed on the luminal surface of capillary endothelium in heart, adipose tissue and skeletal muscle. Not detected in capillaries of the brain. Expressed at lower levels in lung and liver. {ECO:0000269 PubMed:12496272, ECO:0000269 PubMed:17403372}.
GO function: chylomicron binding (IMP); high-density lipoprotein particle binding (IDA); lipase binding (IPI); lipid binding (IEA); lipoprotein particle binding (IMP); protein transmembrane transporter activity (IDA)
GO process: cholesterol homeostasis (IMP); intracellular protein transport (IDA); lipid transport (IDA); positive regulation of chylomicron remnant clearance (IMP); positive regulation of chylomicron remodeling (IC); positive regulation of lipoprotein lipase activity (IDA); protein import (IDA); protein localization to cell surface (IDA); protein stabilization (IDA); protein transmembrane transport (IDA); transcytosis (IDA); triglyceride homeostasis (IMP)
GO component: anchored component of plasma membrane (IDA); apical plasma membrane (IDA); basolateral plasma membrane (IDA); cell surface (IDA); external side of plasma membrane (IDA); high-density lipoprotein particle (IEA)
Domains: CD59 antigen; CD59 antigen, conserved site; Ly-6 antigen / uPA receptor -like